# Mutation-inactivated NR3C1 to glucocorticoid receptor signaling pathway
KEGG network element N00925, Homo sapiens
Type: Variant

## Definition
GC // NR3C1* // MED14 => (IGFBP1,IRF8)

## Steps
(1) GC (Cortisol) has lost its interaction with NR3C1*.
(2) NR3C1* has lost its interaction with MED14.
(3) MED14 induces expression of (IGFBP1,IRF8).

## Variants
* 2908v1 (NR3C1*)  NR3C1 mutation

## Metabolites
* Cortisol (C00735)

## Genes
* NR3C1; nuclear receptor subfamily 3 group C member 1 (GeneID 2908)
* MED14; mediator complex subunit 14 (GeneID 9282)
* IGFBP1; insulin like growth factor binding protein 1 (GeneID 3484)
* IRF8; interferon regulatory factor 8 (GeneID 3394)

## Network maps
* CRH-ACTH-cortisol signaling (nt06310)

## Diseases
* Glucocorticoid resistance syndrome (H01702)

## References
* Nicolaides N et al. Recent advances in the molecular mechanisms causing primary generalized glucocorticoid resistance. Hormones (Athens) 15:23-34 (2016) doi:10.14310/horm.2002.1660
* Vitellius G et al. Pathophysiology of Glucocorticoid Signaling. Ann Endocrinol (Paris) 79:98-106 (2018) doi:10.1016/j.ando.2018.03.001
* Kino T. Single Nucleotide Variations of the Human GR Gene Manifested as Pathologic Mutations or Polymorphisms. Endocrinology 159:2506-2519 (2018) doi:10.1210/en.2017-03254
